A human gene variant entry

## Variations
mutations; OmimVar: 607057

## Networks
JAK-STAT signaling (nt06518)

## Diseases
Pseudo-TORCH syndrome (H00840)

The variant described above: USP18 mutation
KEGG variant 11274v1, Homo sapiens
Type: Loss of function
Gene: USP18  ubiquitin specific peptidase 18

## References
Luo Y et al. JAK-STAT signaling in human disease: From genetic syndromes to clinical inhibition. J Allergy Clin Immunol 148:911-925 (2021) doi:10.1016/j.jaci.2021.08.004
Meuwissen ME et al. Human USP18 deficiency underlies type 1 interferonopathy leading to severe pseudo-TORCH syndrome. J Exp Med 213:1163-74 (2016) doi:10.1084/jem.20151529
